Organism: Acinetobacter baumannii (strain AYE)

Sub-pathway: betaine aldehyde from choline (cytochrome c reductase route)
Step 1 of 1: Oxygen-dependent choline dehydrogenase, gene betA (ABAYE2868), UniProt B0V945, EC 1.1.99.1, 1.2.1.8
  choline + A = betaine aldehyde + AH2 [RHEA:17433]
  betaine aldehyde + NAD(+) + H2O = glycine betaine + NADH + 2 H(+) [RHEA:15305]
  Cofactors: FAD
  Function: Involved in the biosynthesis of the osmoprotectant glycine betaine. Catalyzes the oxidation of choline to betaine aldehyde and betaine aldehyde to glycine betaine at the same rate.
  Evidence for the pathway: by sequence model

Sub-pathway: betaine from betaine aldehyde
Step 1 of 1: Betaine aldehyde dehydrogenase, gene betB (ABAYE2867), UniProt B0V944, EC 1.2.1.8
  betaine aldehyde + NAD(+) + H2O => glycine betaine + NADH + 2 H(+) [RHEA:15305]
  Cofactors: K(+)
  Function: Involved in the biosynthesis of the osmoprotectant glycine betaine. Catalyzes the irreversible oxidation of betaine aldehyde to the corresponding acid.
  Evidence for the pathway: by sequence model

Pathway: betaine biosynthesis via choline pathway (amine and polyamine biosynthesis) in Acinetobacter baumannii (strain AYE).
